TMEM33: innate immunity interactions
Curated in InnateDB. Organism: Homo sapiens.

ADRB2 interacts with TMEM33 (physical association). coimmunoprecipitation, epithelial cell, embryonic kidney cell line, PMID 23798571; affinity chromatography technology, PMID 23798571